Possible Homo sapiens genes, matched automatically to the figure's text: TLR1, TLR5, TLR2, TLR6, TIRAP, MAL, MYD88, IRAK1, TRAF6, TLR9, IL1B, TNF, CXCL8, CCL2, CD86, CD80, TLR4, TLR7, TLR3
Possible Mus musculus genes, matched automatically to the figure's text: Tlr1, Tlr5, Tlr2, Tlr6, Tirap, Mal, Myd88, Irak1, Traf6, Tlr9, Il1b, Tnf, Ccl2, Cd86, Cd80, Tlr7, Tlr3

Caption: The signaling pathway of Toll-like receptors (TLRs). Upon contact with pathogens that secrete pathogen-associated molecular patterns, their recognition is initiated via pattern recognition receptors, including TLRs. These receptors trigger innate immune responses via the MyD88-dependent pathway, leading to the production of proinflammatory cytokines with activation of nuclear factor kappa B (NFκB) and downstream gene targets [,]. The MyD88-independent pathway associated with the induction of type I interferon (IFN) and IFN-inducible genes. (Data source: KEGG pathway, hsa04620 and compiled in Biorender.com (Accessed on 18 December 2021). Adapted from “TLR Signaling Pathway”, by BioRender.com (2021). Retrieved from https://app.biorender.com/biorender-templates).
Paper: Osthole Inhibits Expression of Genes Associated with Toll-like Receptor 2 Signaling Pathway in an Organotypic 3D Skin Model of Human Epidermis with Atopic Dermatitis. Natalia Karolina Kordulewska, et al. Cells. 2022 Jan;11(1):88. PMC8750192, F1
Pathway figure: Osthole Inhibits Expression of Genes Associated with Toll-like Receptor 2 Signaling Pathway in an Organotypic 3D Skin Model of Human Epidermis with Atopic Dermatitis
